Tryptophan metabolism (pathway)

ModelSEED model template for fungi. Each reaction is followed by the functional roles that bring it into a model.

3 O2 + 4 o-Aminophenol <=> 6 H2O + 2 Isophenoxazine (rxn00054; conditional)
  requires: o-aminophenol oxidase (EC 1.10.3.4)
H2O + L-Tryptophan => NH3 + Pyruvate + indol (rxn00473; conditional)
  requires: Tryptophanase (EC 4.1.99.1)
O2 + indol <=> 2-Formylaminobenzaldehyde (rxn01680; conditional)
  requires: indole 2,3-dioxygenase (EC 1.13.11.17)
H2O + O2 + L-Tryptophan <=> NH3 + H2O2 + Indolepyruvate (rxn00477; conditional)
S-Adenosyl-L-methionine + Indolepyruvate <=> S-Adenosyl-homocysteine + H+ + 3-Methylindolepyruvate (rxn01449; conditional)
O2 + L-Tryptophan => N-Formylkynurenine (rxn00478; conditional)
  requires: Tryptophan 2,3-dioxygenase (EC 1.13.11.11) OR Indoleamine 2,3-dioxygenase (EC 1.13.11.52) OR tryptophan 2,3-dioxygenase (EC 1.13.11.11) OR indoleamine 2,3-dioxygenase (EC 1.13.11.52)
H2O + N-Formylkynurenine <=> L-Alanine + H+ + Formylanthranilate (rxn02767; conditional)
H2O + Formylanthranilate <=> Formate + H+ + Anthranilate (rxn00729; conditional)
O2 + Anthranilate + Tetrahydrobiopterin <=> H2O + Dihydrobiopterin + 3-Hydroxyanthranilate (rxn01327; conditional)
O2 + 3-Hydroxyanthranilate => 2-Amino-3-carboxymuconate semialdehyde (rxn01927; conditional)
  requires: 3-hydroxyanthranilate 3,4-dioxygenase (EC 1.13.11.6)
2-Amino-3-carboxymuconate semialdehyde => H2O + H+ + Quinolinate (rxn02989; conditional)
  requires: 3-hydroxyanthranilate 3,4-dioxygenase (EC 1.13.11.6)
O2 + L-Tryptophan => H2O + CO2 + Indole-3-acetamide (rxn00479; conditional)
  requires: Tryptophan 2-monooxygenase (EC 1.13.12.3)
H2O + Indole-3-acetamide => NH3 + Indoleacetate (rxn02222; conditional)
  requires: Aliphatic amidase amiE (EC 3.5.1.4) OR Indoleacetamide hydrolase (EC 3.5.1.-)
O2 + H+ + Indoleacetate <=> CO2 + 3-Methyldioxyindole (rxn02218; gapfilling)
O2 + L-Tryptophan + H+ <=> CO2 + NH3 + 3-Indoleglycolaldehyde (rxn00480; conditional)
  requires: tryptophan 2'-dioxygenase (EC 1.13.99.3)
2-Oxoglutarate + L-Tryptophan <=> L-Glutamate + Indolepyruvate (rxn00483; conditional)
H+ + Indolepyruvate => CO2 + Indoleacetaldehyde (rxn01450; conditional)
  requires: Aromatic-L-amino-acid decarboxylase (EC 4.1.1.28) OR Indole-3-pyruvate decarboxylase (EC 4.1.1.74)
H2O + NAD + Indoleacetaldehyde <=> NADH + 2 H+ + Indoleacetate (rxn01937; conditional)
O2 + Indoleacetate <=> 2-Formaminobenzoylacetate (rxn02223; gapfilling)
L-Tryptophan + H+ => CO2 + Tryptamine (rxn00484; conditional)
  requires: Aromatic-L-amino-acid decarboxylase (EC 4.1.1.28)
H2O + O2 + Tryptamine <=> NH3 + H2O2 + Indoleacetaldehyde (rxn01564; conditional)
H2O + O2 + Indoleacetaldehyde <=> H2O2 + H+ + Indoleacetate (rxn11964; conditional)
  requires: indole-3-acetaldehyde oxidase (EC 1.2.3.7)
O2 + Dihydroxyindole <=> CO2 + H+ + Anthranilate (rxn00724; conditional)
  requires: 2,3-dihydroxyindole 2,3-dioxygenase (EC 1.13.11.23)
H2O + L-Kynurenine <=> L-Alanine + H+ + Anthranilate (rxn00728; conditional)
O2 + L-Tryptophan + Tetrahydrobiopterin <=> H2O + Dihydrobiopterin + 5-Hydroxy-L-tryptophan (rxn01325; conditional)
2-Oxoglutarate + 5-Hydroxy-L-tryptophan <=> L-Glutamate + 5-Hydroxyindolepyruvate (rxn01947; conditional)
2-Oxoglutarate + L-Kynurenine <=> L-Glutamate + 4-(2-Aminophenyl)-2,4-dioxobutanoate (rxn01435; conditional)
2-Oxoglutarate + 3-Hydroxy-L-kynurenine <=> L-Glutamate + 4-(2-Amino-3-hydroxyphenyl)-2,4-dioxobutanoate (rxn02912; conditional)
NADPH + O2 + H+ + L-Kynurenine => H2O + NADP + 3-Hydroxy-L-kynurenine (rxn01438; conditional)
  requires: Kynurenine 3-monooxygenase (EC 1.14.13.9)
H2O + 3-Hydroxy-L-kynurenine => L-Alanine + H+ + 3-Hydroxyanthranilate (rxn01930; conditional)
  requires: Kynureninase (EC 3.7.1.3)
4 O2 + 2 3-Hydroxyanthranilate <=> 2 H2O2 + 2 H+ + 2 O2- + Cinnavalininate (rxn11962; conditional)
  requires: catalase (EC 1.11.1.6)
NAD + Indolelactate <=> NADH + H+ + Indolepyruvate (rxn01447; conditional)
  requires: indolelactate dehydrogenase (EC 1.1.1.110)
NAD + Tryptophol <=> NADH + H+ + Indoleacetaldehyde (rxn01938; conditional)
  requires: indole-3-acetaldehyde reductase (NADH) (EC 1.1.1.190)
NADP + Tryptophol <=> NADPH + H+ + Indoleacetaldehyde (rxn01939; conditional)
  requires: indole-3-acetaldehyde reductase (NADPH) (EC 1.1.1.191)
NADH + O2 + H+ + Kynurenate <=> NAD + 7,8-Dihydro-7,8-dihydroxykynurenate (rxn02463; conditional)
NAD + 7,8-Dihydro-7,8-dihydroxykynurenate <=> NADH + H+ + 7,8-Dihydroxykynurenate (rxn02328; conditional)
O2 + 7,8-Dihydroxykynurenate <=> H+ + 5-(3'-Carboxy-3'-oxopropenyl)-4,6-dihydroxypicolinate (rxn02329; conditional)
  requires: 7,8-dihydroxykynurenate 8,8a-dioxygenase (EC 1.13.11.10)
NADPH + 5-(3'-Carboxy-3'-oxopropenyl)-4,6-dihydroxypicolinate <=> NADP + 5-(3'-Carboxy-3'-oxopropyl)-4,6-dihydroxypicolinate (rxn03361; conditional)
NADPH + O2 + H+ + Kynurenate <=> NADP + 7,8-Dihydro-7,8-dihydroxykynurenate (rxn02464; conditional)
O2 + H+ + Acetylindoxyl <=> H2O + N-Acetylisatin (rxn02732; gapfilling)
H2O + NAD + 5-(2'-Formylethyl)-4,6-dihydroxypicolinate <=> NADH + 2 H+ + 5-(2'-Carboxyethyl)-4,6-dihydroxypicolinate (rxn03365; conditional)
H2O + NADP + 5-(2'-Formylethyl)-4,6-dihydroxypicolinate <=> NADPH + 2 H+ + 5-(2'-Carboxyethyl)-4,6-dihydroxypicolinate (rxn03366; conditional)
NADPH + O2 + H+ + L-Cysteine + Indole-3-acetaldoxime <=> 2 H2O + NADP + S-(Indolylmethylthiohydroximoyl)-L-cysteine (rxn12018; gapfilling)
H2O + S-(Indolylmethylthiohydroximoyl)-L-cysteine <=> NH3 + Pyruvate + H+ + Indolylmethylthiohydroximate (rxn12019; gapfilling)
UDP-glucose + Indolylmethylthiohydroximate <=> UDP + Indolylmethyl-desulfoglucosinolate (rxn11701; conditional)
3-phosphoadenylylsulfate + Indolylmethyl-desulfoglucosinolate <=> Adenosine 3-5-bisphosphate + H+ + Glucobrassicin (rxn11704; gapfilling)
H2O + Glucobrassicin <=> D-Glucose + Sulfate + H+ + S + 3-Indoleacetonitrile (rxn02865; conditional)
2 H2O + 3-Indoleacetonitrile <=> NH3 + Indoleacetate (rxn02219; conditional)
2 NADPH + 2 O2 + L-Tryptophan + 2 H+ <=> 3 H2O + 2 NADP + CO2 + 3-Indoleacetaldoxime (rxn14002; conditional)
3-Indoleacetaldoxime <=> H2O + 3-Indoleacetonitrile (rxn02864; conditional)
  requires: indoleacetaldoxime dehydratase (EC 4.99.1.6)
NAD + CoA + 2-Oxoadipate <=> NADH + CO2 + Glutaryl-CoA (rxn01418; conditional)
NAD + NH3 + 2-Oxoadipate <=> H2O + NADH + H+ + o-Aminomuconate (rxn01421; conditional)
NADP + NH3 + 2-Oxoadipate <=> H2O + NADPH + H+ + o-Aminomuconate (rxn01422; conditional)
S-Adenosyl-L-methionine + Tryptamine <=> S-Adenosyl-homocysteine + H+ + N-Methyltryptamine (rxn01565; conditional)
  requires: amine N-methyltransferase (EC 2.1.1.49)
H+ + 5-Hydroxy-L-tryptophan <=> CO2 + Serotonin (rxn01948; conditional)
H2O + O2 + Serotonin <=> NH3 + H2O2 + 5-Hydroxyindoleacetaldehyde (rxn02081; conditional)
H2O + NAD + 5-Hydroxyindoleacetaldehyde <=> NADH + 2 H+ + 5-Hydroxyindoleacetate (rxn03354; conditional)
S-Adenosyl-L-methionine + 5-Hydroxyindoleacetate <=> S-Adenosyl-homocysteine + H+ + 5-Methoxyindoleacetate (rxn03356; conditional)
O2 + 5-Hydroxy-L-tryptophan <=> 5-Hydroxy-N-formylkynurenine (rxn01949; conditional)
  requires: indoleamine 2,3-dioxygenase (EC 1.13.11.52)
H2O + 5-Hydroxy-N-formylkynurenine <=> Formate + H+ + 5-Hydroxykynurenine (rxn03362; conditional)
CO2 + 5-Hydroxykynurenamine <=> H+ + 5-Hydroxykynurenine (rxn03360; conditional)
O2 + 5-Hydroxykynurenamine <=> NH3 + H2O2 + Quinoline-4,6-diol (rxn03359; conditional)
O2 + Serotonin <=> Formyl-5-hydroxykynurenamine (rxn02082; conditional)
  requires: indoleamine 2,3-dioxygenase (EC 1.13.11.52)
S-Adenosyl-L-methionine + Serotonin <=> S-Adenosyl-homocysteine + H+ + N-Methylserotonin (rxn02083; conditional)
  requires: amine N-methyltransferase (EC 2.1.1.49)
Acetyl-CoA + Serotonin <=> CoA + H+ + N-Acetylserotonin (rxn02084; conditional)
S-Adenosyl-L-methionine + N-Acetylserotonin <=> S-Adenosyl-homocysteine + H+ + Melatonin (rxn02244; conditional)
O2 + Melatonin <=> Formyl-N-acetyl-5-methoxykynurenamine (rxn02592; conditional)
  requires: indoleamine 2,3-dioxygenase (EC 1.13.11.52)
H2O + o-Aminomuconate <=> NH3 + 4-Oxalocrotonate (rxn02743; conditional)
  requires: 2-aminomuconate deaminase (EC 3.5.99.5)
H2O + NAD + 2-Aminomuconate semialdehyde <=> NADH + 2 H+ + o-Aminomuconate (rxn02744; conditional)
  requires: aminomuconate-semialdehyde dehydrogenase (EC 1.2.1.32)
Indole-3-acetamide <=> H2O + 3-Indoleacetonitrile (rxn02823; conditional)
H+ + 3-Hydroxy-L-kynurenine <=> CO2 + 3-Hydroxykynurenamine (rxn02913; conditional)
O2 + 3-Hydroxykynurenamine <=> NH3 + H2O2 + Quinoline-4,8-diol (rxn03358; conditional)
H+ + 2-Amino-3-carboxymuconate semialdehyde <=> CO2 + 2-Aminomuconate semialdehyde (rxn03003; conditional)
NADPH + O2 + H+ + indol <=> H2O + NADP + Indoxyl (rxn11560; conditional)
H2O + O2 + 5-Hydroxyindoleacetaldehyde <=> H2O2 + H+ + 5-Hydroxyindoleacetate (rxn11631; conditional)
  requires: aldehyde oxidase (EC 1.2.3.1)
5-Hydroxykynurenine + 2-Oxo acid <=> 4-(2-Amino-5-hydroxyphenyl)-2,4-dioxobutanoate + Amino acid (rxn11632; conditional)
5-Methyltetrahydrofolate + Serotonin <=> Tetrahydrofolate + 5-MeOT (rxn11970; conditional)
NADPH + O2 + Tryptamine <=> H2O + NADP + N-Hydroxyl-tryptamine (rxn14082; conditional)
NADPH + O2 + H+ + L-Cysteine + 3-Indoleacetaldoxime <=> 2 H2O + NADP + S-(Indolylmethylthiohydroximoyl)-L-cysteine (rxn14354; gapfilling)